RHEA:41051: 1,2-di-(9Z-octadecenoyl)-sn-glycerol + tetradecanoyl-CoA = 1,2-di-(9Z)-octadecenoyl-3-tetradecanoyl-sn-glycerol + CoA

Left side:
- 1,2-di-(9Z-octadecenoyl)-sn-glycerol [1,2-dioleoyl-sn-glycerol]: CHEBI:52333; formula C39H72O5, charge 0; SMILES CCCCCCCC/C=C\CCCCCCCC(=O)OC[C@H](CO)OC(=O)CCCCCCC/C=C\CCCCCCCC
- tetradecanoyl-CoA [myristoyl-CoA(4−)]: CHEBI:57385; formula C35H58N7O17P3S, charge -4; SMILES CCCCCCCCCCCCCC(=O)SCCNC(=O)CCNC(=O)[C@H](O)C(C)(C)COP(=O)([O-])OP(=O)([O-])OC[C@H]1O[C@@H](n2cnc3c(N)ncnc32)[C@H](O)[C@@H]1OP(=O)([O-])[O-]
Right side:
- 1,2-di-(9Z)-octadecenoyl-3-tetradecanoyl-sn-glycerol [1,2-dioleoyl-3-myristoyl-sn-glycerol]: CHEBI:77684; formula C53H98O6, charge 0; SMILES CCCCCCCC/C=C\CCCCCCCC(=O)OC[C@H](COC(=O)CCCCCCCCCCCCC)OC(=O)CCCCCCC/C=C\CCCCCCCC
- CoA [coenzyme A(4−)]: CHEBI:57287; formula C21H32N7O16P3S, charge -4; SMILES CC(C)(COP(=O)([O-])OP(=O)([O-])OC[C@H]1O[C@@H](n2cnc3c(N)ncnc32)[C@H](O)[C@@H]1OP(=O)([O-])[O-])[C@@H](O)C(=O)NCCC(=O)NCCS
Reaction SMILES (left to right): CCCCCCCC/C=C\CCCCCCCC(=O)OC[C@H](CO)OC(=O)CCCCCCC/C=C\CCCCCCCC.CCCCCCCCCCCCCC(=O)SCCNC(=O)CCNC(=O)[C@H](O)C(C)(C)COP(=O)([O-])OP(=O)([O-])OC[C@H]1O[C@@H](N2C=NC3=C2N=CN=C3N)[C@H](O)[C@@H]1OP(=O)([O-])[O-]>>CCCCCCCC/C=C\CCCCCCCC(=O)OC[C@H](COC(=O)CCCCCCCCCCCCC)OC(=O)CCCCCCC/C=C\CCCCCCCC.CC(C)(COP(=O)([O-])OP(=O)([O-])OC[C@H]1O[C@@H](N2C=NC3=C2N=CN=C3N)[C@H](O)[C@@H]1OP(=O)([O-])[O-])[C@@H](O)C(=O)NCCC(=O)NCCS
Status: approved, chemically balanced.

Literature: PMID:3422635
